uroporphyrinogen-III synthase (EC 4.2.1.75): catalytic mechanism

uroporphyrinogen III synthase (URO3S) catalyses the conversion of hydroxymethylbilane (HMB) to uroporphyrinogen III, a reaction involving ring closure and intramolecular rearrangement in which the inversion of the final pyrrole unit (ring D) of the linear tetrapyrrole molecule is linked to the first pyrrole unit (ring A). Uroporphyrinogen III represents a branch point for the pathways leading to formation of a wide variety of porphyrins, including heme, chlorophyll and corrins. Porphyrins act as cofactors for a multitude of enzymes that perform a variety of processes within the cell such as methionine synthesis (vitamin B12) or oxygen transport (heme). Deficiencies of URO3S in vivo are associated with congenital erythropoietic porphyria.
Reference protein: Uroporphyrinogen-III synthase, UROS (P10746) of Homo sapiens (Human)
Reaction: preuroporphyrinogen(8-) (CHEBI:57845) => uroporphyrinogen III(8-) (CHEBI:57308) + water (CHEBI:15377)

Mechanism proposal 1 (rating 3 of 3): Mechanistic studies have shown that the formation of uroporphyrinogen III involves an electrophilic addition of the substrates hydroxymethyl group to C-16 that subsequently results in the cleavage of the C-15 to C-16 bond. This mechanism is referred to as the spiro-mechanism since the key intermediate is a spiropyrrolenine produced by the initial cyclisation. This mechanism is supported by the strong inhibition caused by a spiro-lactam intermediate homologue [PMID:13680202]. Modelling studies with small molecules show that the [1,5]-sigmatropic rearrangement of the substrate is unlikely, whereas fragmentation-recombination should be facile. Thus suggesting that of the various mechanisms suggested for this enzyme, the one shown in here is the most likely [DOI:10.1021/cr00105a009]. The lack of catalytic amino acid residues can be explained due to the fact that mutation of all the surface-exposed and conserved residues (mostly serine and threonine residue), and several of the other residues in the putative active site cleft, did not reveal any single residue that was absolutely required for catalysis [PMID:12196144, PMID:11689424]. This suggests that the residues may function as hydrogen bond donors and acceptors for the variety of carboxylate side chains or pyrrole nitrogens of the substrate. It is also suggested that the enzyme does not make extensive uses of charge-charge interactions with the carboxylate side chains due to the fact that only one of the conserved residues is positively charged. Instead a potentially larger number of weaker interactions may develop between ligand and polar or hydrophobic side chains. The robustness of enzyme activity to mutational analysis may indicate that no one mutation will disrupt substrate binding when a large number of other contacts are left intact [PMID:11689424]. Finally, it has been noted in modelling studies that the active site is larger than the product which suggests that a large conformational change may be required during catalysis [PMID:12196144].
Step 1. The aromatic pi system of hydroxymethylbilane pyrrole ring D initiates an electrophilic substitution that cyclises the linear substrate and generates water.
Step 2. The C pyrrole ring initiates an elimination that cleaves the C15-C16 bond between pyrrole ring D and the CH2 linker, decyclising the intermediate.
Step 3. Pyrrole ring D initiates an electrophilic addition to the C=C group formed, re-cyclising the intermediate.
Step 4. Hydroxide deprotonates pyrrole ring D, generating the final uroporphyrinogen III product.
Chemical components: cyclisation, intermediate terminated, overall product formed, intramolecular electrophilic addition, intermediate collapse, dehydration, decyclisation, aromatic intramolecular electrophilic substitution, overall reactant used, intermediate formation, proton transfer, intramolecular elimination
References: doi:10.1021/cr00105a009; Bacterial heme biosynthesis and its biotechnological application (PMID:13680202); Structural diversity in metal ion chelation and the structure of uroporphyrinogen III synthase. (PMID:12196144); Crystal structure of human uroporphyrinogen III synthase (PMID:11689424); Structural, thermodynamic, and mechanistical studies in uroporphyrinogen III synthase: molecular basis of congenital erythropoietic porphyria. (PMID:21570665); Comparative density functional study of models for the reaction mechanism of uroporphyrinogen III synthase. (PMID:18281969)
